Deoxynucleoside 5'-phosphate (cpd00513) in ModelSEED biochemistry

formula C5H8O6PR, charge -2, mass 197.0; SMILES *[C@H]1C[C@H](O)[C@@H](COP(=O)([O-])[O-])O1

Synonyms: 2'-Deoxynucleoside 5'-monophosphate; 2'-Deoxynucleoside 5'-phosphate

KEGG C00676

Formed in:
- Nucleoside 5'-phosphate + Deoxynucleoside <=> Deoxynucleoside 5'-phosphate + Nucleoside (rxn02101, EC 2.7.1.77)
- ATP + Deoxynucleoside <=> ADP + H+ + Deoxynucleoside 5'-phosphate (rxn04044, EC 2.7.1.145)
- Deoxynucleoside + Nucleotide <=> Deoxynucleoside 5'-phosphate + Nucleoside (rxn07242, EC 2.7.1.77)
- ATP + 2-Deoxy-D-ribosyl-base <=> ADP + H+ + Deoxynucleoside 5'-phosphate (rxn14218)
- 2-Deoxy-D-ribosyl-base + Nucleotide <=> Deoxynucleoside 5'-phosphate + Nucleoside (rxn14234)
- Nucleoside 5'-phosphate + 2-Deoxy-D-ribosyl-base <=> Deoxynucleoside 5'-phosphate + Nucleoside (rxn14373)
Consumed in:
- Deoxynucleoside 5'-phosphate + Nucleoside <=> Deoxynucleoside + Nucleoside 3'-phosphate (rxn03616, EC 2.7.1.77)